Glycolysis / Gluconeogenesis (KEGG pathway; reactions matched in BKMS-react) (part 1 of 2)

1. alpha-D-glucose 1-phosphate + H2O = D-glucose + phosphate
   enzyme: inorganic diphosphatase (EC 3.6.1.1) [Homo sapiens PPA2, PPA1, LHPP; Mus musculus Ppa2, Ppa1, Lhpp; Saccharomyces cerevisiae S288C PPA2, IPP1; Escherichia coli K-12 ppa; Arabidopsis thaliana PPA1, PPA2, PPA3, PPA4, PPA5, PPA6, PS2, At1g17710, TTM1, TTM2; Bacillus subtilis subsp. subtilis str. 168 ppaC, ppaX];  (EC 3.1.3); alkaline phosphatase (EC 3.1.3.1) [Homo sapiens ALPP, ALPI, ALPG, ALPL; Mus musculus Iap, Alpg, Alpl; Saccharomyces cerevisiae S288C PHO8; Escherichia coli K-12 phoA; Bacillus subtilis subsp. subtilis str. 168 phoB, phoA, phoD]; glucose-1-phosphatase (EC 3.1.3.10) [Escherichia coli K-12 agp, yihX]; fructose-bisphosphatase (EC 3.1.3.11) [Homo sapiens FBP1, FBP2; Mus musculus Fbp1, Fbp2; Saccharomyces cerevisiae S288C FBP1; Escherichia coli K-12 fbp, yggF, glpX; Arabidopsis thaliana CFBP1, CYFBP; Bacillus subtilis subsp. subtilis str. 168 fbp, glpX]; acid phosphatase (EC 3.1.3.2) [Homo sapiens ACP7, ACP5, ACP1, ACP2, ACP3; Mus musculus Acp7, Acp5, Acp1, Acp2, Acp3; Saccharomyces cerevisiae S288C PHO3, PHO5, PHO11, PHO12, DIA3, LTP1; Escherichia coli K-12 aphA; Arabidopsis thaliana PAP10, PAP11, PAP12, PAP13, PAP15, PAP17, PAP18, PAP19, PAP20, PAP21, PAP22, PAP23]; sugar-phosphatase (EC 3.1.3.23) [Escherichia coli K-12 hxpA, hxpB, ybiV, yidA, yigL; Bacillus subtilis subsp. subtilis str. 168 araL]; inositol-phosphate phosphatase (EC 3.1.3.25) [Homo sapiens IMPA1, IMPA2; Mus musculus Impa1, Impa2; Saccharomyces cerevisiae S288C INM1, INM2; Escherichia coli K-12 suhB; Arabidopsis thaliana HISN7, IMPL1, VTC4; Bacillus subtilis subsp. subtilis str. 168 suhB]; 4-phytase (EC 3.1.3.26); N-acylneuraminate-9-phosphatase (EC 3.1.3.29) [Homo sapiens NANP; Mus musculus Nanp]; sedoheptulose-bisphosphatase (EC 3.1.3.37) [Saccharomyces cerevisiae S288C SHB17; Arabidopsis thaliana At3g55800]; sugar-terminal-phosphatase (EC 3.1.3.58); 3-phytase (EC 3.1.3.8) [Bacillus subtilis subsp. subtilis str. 168 phy]; L-galactose 1-phosphate phosphatase (EC 3.1.3.93) [Arabidopsis thaliana HISN7, VTC4]; sucrose phosphorylase (EC 2.4.1.7)
   note: natural substrates
   ids: KEGG R00304,R00947; MetaCyc GLUCOSE-1-PHOSPHAT-RXN,RXN-17330; SABIO-RK 797,9953; BRENDA BR15935,BS141182,BS391234
2. alpha-D-glucose 1-phosphate = alpha-D-glucose 6-phosphate
   enzyme: phosphoglucosamine mutase (EC 5.4.2.10) [Escherichia coli K-12 glmM; Bacillus subtilis subsp. subtilis str. 168 glmM]; phosphoglucomutase (alpha-D-glucose-1,6-bisphosphate-dependent) (EC 5.4.2.2) [Homo sapiens PGM1, PGM2; Mus musculus Pgm1, Pgm2; Saccharomyces cerevisiae S288C PGM1, PGM2; Escherichia coli K-12 pgm; Arabidopsis thaliana At1g23190, At1g70730, PGMP; Bacillus subtilis subsp. subtilis str. 168 pgcA]; phosphoacetylglucosamine mutase (EC 5.4.2.3) [Homo sapiens PGM3; Mus musculus Pgm3; Saccharomyces cerevisiae S288C PCM1; Arabidopsis thaliana DRT101]; phosphoglucomutase (glucose-cofactor) (EC 5.4.2.5); beta-Phosphoglucomutase (EC 5.4.2.6) [Escherichia coli K-12 ycjU; Bacillus subtilis subsp. subtilis str. 168 yvdM]; phosphomannomutase (EC 5.4.2.8) [Homo sapiens PMM1, PMM2; Mus musculus Pmm1, Pmm2; Saccharomyces cerevisiae S288C SEC53; Escherichia coli K-12 manB; Arabidopsis thaliana PMM]
   note: natural substrates
   ids: KEGG R00959; SABIO-RK 11,9261; BRENDA BS1161
3. 2-phospho-D-glycerate = 3-phospho-D-glycerate
   enzyme: phosphoglycerate mutase (2,3-diphosphoglycerate-dependent) (EC 5.4.2.11) [Homo sapiens PGAM1, PGAM2, PGAM4, BPGM; Mus musculus Pgam1, Pgam2, Bpgm; Saccharomyces cerevisiae S288C GPM1, GPM2, GPM3; Escherichia coli K-12 gpmA; Arabidopsis thaliana gpmA1, gpmA2]; phosphoglycerate mutase (2,3-diphosphoglycerate-independent) (EC 5.4.2.12) [Escherichia coli K-12 gpmI; Arabidopsis thaliana PGM1, PGM2; Bacillus subtilis subsp. subtilis str. 168 gpmI]
   note: natural substrates
   ids: KEGG R01518; MetaCyc 3PGAREARR-RXN,RXN-15513; SABIO-RK 7641; BRENDA BR17
4. 2-phospho-D-glycerate = phosphoenolpyruvate + H2O
   enzyme: phosphopyruvate hydratase (EC 4.2.1.11) [Homo sapiens ENO4, ENO1, ENO3, ENO2; Mus musculus Eno4, Eno1, Eno3, Eno2; Saccharomyces cerevisiae S288C ENO1, ENO2, ERR1, ERR2, ERR3; Escherichia coli K-12 eno; Arabidopsis thaliana ENO1, ENO2, ENO3; Bacillus subtilis subsp. subtilis str. 168 eno]
   note: natural substrates
   ids: KEGG R00658; MetaCyc 2PGADEHYDRAT-RXN; SABIO-RK 8; BRENDA BR3384
5. GTP + oxaloacetate = GDP + phosphoenolpyruvate + CO2
   enzyme: phosphoenolpyruvate carboxykinase (GTP) (EC 4.1.1.32) [Homo sapiens PCK1, PCK2; Mus musculus Pck1, Pck2]; phosphoenolpyruvate carboxykinase (ATP) (EC 4.1.1.49) [Saccharomyces cerevisiae S288C PCK1; Escherichia coli K-12 pckA; Arabidopsis thaliana PCK1, PCK2; Bacillus subtilis subsp. subtilis str. 168 pckA]
   note: natural substrates
   ids: KEGG R00431; MetaCyc 4.1.1.32-RXN; SABIO-RK 106; BRENDA BR291
6. ATP + oxaloacetate = ADP + phosphoenolpyruvate + CO2
   enzyme: phosphoenolpyruvate carboxylase (EC 4.1.1.31) [Escherichia coli K-12 ppc; Arabidopsis thaliana PPC1, PPC2, PPC3, PPC4]; phosphoenolpyruvate carboxykinase (diphosphate) (EC 4.1.1.38); phosphoenolpyruvate carboxykinase (ATP) (EC 4.1.1.49) [Saccharomyces cerevisiae S288C PCK1; Escherichia coli K-12 pckA; Arabidopsis thaliana PCK1, PCK2; Bacillus subtilis subsp. subtilis str. 168 pckA]
   note: natural substrates
   ids: KEGG R00341; MetaCyc PEPCARBOXYKIN-RXN; SABIO-RK 151; BRENDA BR308
7. ITP + oxaloacetate = IDP + phosphoenolpyruvate + CO2
   enzyme: phosphoenolpyruvate carboxykinase (GTP) (EC 4.1.1.32) [Homo sapiens PCK1, PCK2; Mus musculus Pck1, Pck2]; phosphoenolpyruvate carboxykinase (ATP) (EC 4.1.1.49) [Saccharomyces cerevisiae S288C PCK1; Escherichia coli K-12 pckA; Arabidopsis thaliana PCK1, PCK2; Bacillus subtilis subsp. subtilis str. 168 pckA]
   note: natural substrates
   ids: KEGG R00726; MetaCyc RXN-12481; SABIO-RK 583; BRENDA BS1402
8. a primary alcohol + NAD+ = an aldehyde + NADH + H+
   enzyme: alcohol dehydrogenase (EC 1.1.1.1) [Homo sapiens ADH1A, ADH1B, ADH1C, ADH6, ADH7, ADH5; Mus musculus Adh1, Adh7, Adh5; Saccharomyces cerevisiae S288C ADH1, ADH2, ADH3, ADH4, ADH5, SFA1; Escherichia coli K-12 yiaY, adhE, adhP, eutG, frmA; Arabidopsis thaliana ADH1, At1g22430, At1g22440, At1g32780, At1g64710, At4g22110, At5g24760, At5g42250, ADH2]; L-threonine 3-dehydrogenase (EC 1.1.1.103) [Mus musculus Tdh; Escherichia coli K-12 yiaY, tdh; Bacillus subtilis subsp. subtilis str. 168 tdh]; D-arabinitol 4-dehydrogenase (EC 1.1.1.11); L-iditol 2-dehydrogenase (EC 1.1.1.14) [Homo sapiens SORD; Mus musculus Sord; Bacillus subtilis subsp. subtilis str. 168 gutB]; mannitol-1-phosphate 5-dehydrogenase (EC 1.1.1.17) [Escherichia coli K-12 mtlD; Bacillus subtilis subsp. subtilis str. 168 mtlD]; carbonyl reductase (NADPH) (EC 1.1.1.184) [Homo sapiens CBR1, CBR3, DHRS4; Mus musculus Cbr1, Cbr2, Cbr3, Dhrs4]; long-chain-alcohol dehydrogenase (EC 1.1.1.192); alcohol dehydrogenase (NADP+) (EC 1.1.1.2) [Homo sapiens AKR1A1, AKR7A3; Mus musculus Akr1a1; Saccharomyces cerevisiae S288C ADH6, ADH7, YPR1; Escherichia coli K-12 ahr, dkgA, dkgB, gpr, yahK, yeaE, yqhD]; 1,3-propanediol dehydrogenase (EC 1.1.1.202); aldose reductase (EC 1.1.1.21) [Homo sapiens AKR1B1; Mus musculus Akr1b7, Akr1b8, Akr1b1; Saccharomyces cerevisiae S288C GRE3]; methanol dehydrogenase (EC 1.1.1.244); cyclohexanol dehydrogenase (EC 1.1.1.245); 3-methylbutanal reductase (EC 1.1.1.265) [Saccharomyces cerevisiae S288C GRE2]; S-(hydroxymethyl)glutathione dehydrogenase (EC 1.1.1.284) [Homo sapiens ADH5; Mus musculus Adh5; Saccharomyces cerevisiae S288C SFA1; Escherichia coli K-12 frmA; Arabidopsis thaliana ADH2]; S-(hydroxymethyl)mycothiol dehydrogenase (EC 1.1.1.306); (R,R)-butanediol dehydrogenase (EC 1.1.1.4) [Homo sapiens SORD; Saccharomyces cerevisiae S288C BDH1; Bacillus subtilis subsp. subtilis str. 168 bdhA]; D-xylose reductase (NADPH) (EC 1.1.1.431) [Saccharomyces cerevisiae S288C GRE3]; glycerol dehydrogenase (EC 1.1.1.6) [Escherichia coli K-12 gldA]; alcohol dehydrogenase [NAD(P)+] (EC 1.1.1.71) [Homo sapiens CBR1; Mus musculus Cbr1]; octanol dehydrogenase (EC 1.1.1.73); lactaldehyde reductase (EC 1.1.1.77) [Escherichia coli K-12 fucO]; methylglyoxal reductase (NADH) (EC 1.1.1.78) [Saccharomyces cerevisiae S288C ADH1]; isopropanol dehydrogenase (NADP+) (EC 1.1.1.80); (R)-specific secondary alcohol dehydrogenase (NADH) (EC 1.1.1.B4)
   note: general reaction   NADP+ (ec 1.1.1.71, see R00625); NADP+ (ec 1.1.1.71, see R00746); natural substrates
   ids: KEGG R00623,R00754,R07326; MetaCyc ALCOHOL-DEHYDROG-GENERIC-RXN,ALCOHOL-DEHYDROG-RXN,ALCOHOL-DEHYDROGENASE-NADP+-RXN_WOP; SABIO-RK 597; BRENDA BR29164,BS139564,BS405084
9. a primary alcohol + NADP+ = an aldehyde + NADPH + H+
   enzyme: alcohol dehydrogenase (EC 1.1.1.1) [Homo sapiens ADH1A, ADH1B, ADH1C, ADH6, ADH7, ADH5; Mus musculus Adh1, Adh7, Adh5; Saccharomyces cerevisiae S288C ADH1, ADH2, ADH3, ADH4, ADH5, SFA1; Escherichia coli K-12 yiaY, adhE, adhP, eutG, frmA; Arabidopsis thaliana ADH1, At1g22430, At1g22440, At1g32780, At1g64710, At4g22110, At5g24760, At5g42250, ADH2]; carbonyl reductase (NADPH) (EC 1.1.1.184) [Homo sapiens CBR1, CBR3, DHRS4; Mus musculus Cbr1, Cbr2, Cbr3, Dhrs4]; indole-3-acetaldehyde reductase (NADPH) (EC 1.1.1.191); cinnamyl-alcohol dehydrogenase (EC 1.1.1.195) [Arabidopsis thaliana CAD1, CAD2, CAD3, CAD4, CAD5, CAD6, CAD7, CAD8, CAD9]; alcohol dehydrogenase (NADP+) (EC 1.1.1.2) [Homo sapiens AKR1A1, AKR7A3; Mus musculus Akr1a1; Saccharomyces cerevisiae S288C ADH6, ADH7, YPR1; Escherichia coli K-12 ahr, dkgA, dkgB, gpr, yahK, yeaE, yqhD]; aldose reductase (EC 1.1.1.21) [Homo sapiens AKR1B1; Mus musculus Akr1b7, Akr1b8, Akr1b1; Saccharomyces cerevisiae S288C GRE3]; gluconate 2-dehydrogenase (EC 1.1.1.215) [Escherichia coli K-12 ghrB; Bacillus subtilis subsp. subtilis str. 168 yvcT]; 1,5-anhydro-D-fructose reductase (EC 1.1.1.263) [Homo sapiens AKR1E2; Mus musculus Akr1e2]; 3-methylbutanal reductase (EC 1.1.1.265) [Saccharomyces cerevisiae S288C GRE2]; methylglyoxal reductase (NADPH) (EC 1.1.1.283) [Saccharomyces cerevisiae S288C GRE2; Bacillus subtilis subsp. subtilis str. 168 yvgN]; (R,R)-butanediol dehydrogenase (EC 1.1.1.4) [Homo sapiens SORD; Saccharomyces cerevisiae S288C BDH1; Bacillus subtilis subsp. subtilis str. 168 bdhA]; 4-hydroxybutyrate dehydrogenase (EC 1.1.1.61) [Escherichia coli K-12 yihU]; alcohol dehydrogenase [NAD(P)+] (EC 1.1.1.71) [Homo sapiens CBR1; Mus musculus Cbr1]; glycerol dehydrogenase (NADP+) (EC 1.1.1.72); glyoxylate reductase (NADP+) (EC 1.1.1.79) [Homo sapiens GRHPR; Mus musculus Grhpr; Saccharomyces cerevisiae S288C GOR1; Escherichia coli K-12 ghrA, ghrB; Arabidopsis thaliana GLYR1, GLYR2, HPR2, HPR3]; isopropanol dehydrogenase (NADP+) (EC 1.1.1.80); aryl-alcohol dehydrogenase (NADP+) (EC 1.1.1.91); 3-hydroxybenzyl-alcohol dehydrogenase (EC 1.1.1.97)
   note: general reaction   NAD+ (ec 1.1.1.71, see R00623); NAD+ (ec 1.1.1.71, see R00754); natural substrates
   ids: KEGG R00625,R00746,R07328; MetaCyc ALCOHOL-DEHYDROGENASE-NADP+-RXN,ALCOHOL-DEHYDROGENASE-NADPORNOP+-RXN,RXN-12484; SABIO-RK 49; BRENDA BR29248,BS139551
10. (S)-lactate + NAD+ = pyruvate + NADH + H+
   enzyme: L-lactate dehydrogenase (EC 1.1.1.27) [Homo sapiens LDHAL6A, LDHAL6B, LDHA, LDHB, LDHC; Mus musculus Ldha, Ldhb, Ldhc; Bacillus subtilis subsp. subtilis str. 168 ldh]; D-lactate dehydrogenase (EC 1.1.1.28) [Escherichia coli K-12 ldhA]; L-2-hydroxycarboxylate dehydrogenase (NAD+) (EC 1.1.1.337); malate dehydrogenase (EC 1.1.1.37) [Homo sapiens MDH1, MDH2, PHGDH; Mus musculus Mdh1, Mdh2; Saccharomyces cerevisiae S288C MDH2, MDH1, MDH3; Escherichia coli K-12 mdh; Arabidopsis thaliana MDH1, MDH2, MDH3, At1g53240, At3g15020, At3g47520, PMDH1, PMDH2; Bacillus subtilis subsp. subtilis str. 168 mdh]; L-2-hydroxycarboxylate dehydrogenase [NAD(P)+] (EC 1.1.1.375); malate dehydrogenase (oxaloacetate-decarboxylating) (EC 1.1.1.38) [Homo sapiens ME2; Mus musculus Me2; Saccharomyces cerevisiae S288C MAE1; Escherichia coli K-12 maeA; Bacillus subtilis subsp. subtilis str. 168 mleA, maeA, malS]
   note: natural substrates
   ids: KEGG R00703; MetaCyc L-LACTATE-DEHYDROGENASE-RXN; SABIO-RK 61; BRENDA BR29287
11. pyruvate + CoA + oxidized ferredoxin = acetyl-CoA + CO2 + reduced ferredoxin + 2 H+
   enzyme: pyruvate synthase (EC 1.2.7.1); 2-oxoacid oxidoreductase (ferredoxin) (EC 1.2.7.11); 3-methyl-2-oxobutanoate dehydrogenase (ferredoxin) (EC 1.2.7.7)
   note: natural substrates, generic, protein
   ids: KEGG R01196; MetaCyc PYRUFLAVREDUCT-RXN; BRENDA BR29433
12. D-glyceraldehyde-3-phosphate + H2O + oxidized ferredoxin = 3-phospho-D-glycerate + 2 H+ + reduced ferredoxin
   enzyme: aldehyde ferredoxin oxidoreductase (EC 1.2.7.5); glyceraldehyde-3-phosphate dehydrogenase (ferredoxin) (EC 1.2.7.6)
   note: natural substrates
   ids: KEGG R07159; MetaCyc 1.2.7.6-RXN; SABIO-RK 8631; BRENDA BR48033,BS461077
13. protein N6-(dihydrolipoyl)lysine + NAD+ = protein N6-(lipoyl)lysine + NADH + H+
   enzyme: dihydrolipoyl dehydrogenase (EC 1.8.1.4) [Homo sapiens DLD; Mus musculus Dld; Saccharomyces cerevisiae S288C LPD1; Escherichia coli K-12 lpdA; Arabidopsis thaliana LPD1, LPD2; Bacillus subtilis subsp. subtilis str. 168 pdhD, bfmBC, acoL]
   note: a part step of glycine cleavage system (see R01221, R03425+R04125+R03815); Oxo-acid dehydrogenase complexes, dihydrolipoyl dehydrogenase; general reaction (see R03815 and R07618); natural substrates, multi-step reaction
   ids: KEGG R03815,R07618,R08550; MetaCyc 1.8.1.4-RXN; SABIO-RK 9140; BRENDA BR36970
14. acetyl-CoA + enzyme N6-(dihydrolipoyl)lysine = CoA + enzyme N6-(S-acetyldihydrolipoyl)lysine
   enzyme: dihydrolipoyllysine-residue acetyltransferase (EC 2.3.1.12) [Homo sapiens DLAT; Mus musculus Dlat; Saccharomyces cerevisiae S288C LAT1; Escherichia coli K-12 aceF; Arabidopsis thaliana LTA3, At3g13930, At1g54220, LTA2, EMB3003; Bacillus subtilis subsp. subtilis str. 168 acoC, pdhC]
   note: pyruvate dehydrogenase complex:dihydrolipoyllysine-residue acetyltransferase   a part of multi-step reaction (see R00209, R01699+R02569+R07618)   following after R01699; natural substrates, protein
   ids: KEGG R02569; BRENDA BR43982
15. ethanol + 2 ferricytochrome c = ethanal + 2 ferrocytochrome c
   enzyme: alcohol dehydrogenase (cytochrome c) (EC 1.1.2.8); 1-butanol dehydrogenase (cytochrome c) (EC 1.1.2.9)
   note: natural substrates, protein
   ids: KEGG R05198; BRENDA BS424803
16. ethanol + 2 oxidized cytochrome cL = acetaldehyde + 2 reduced cytochrome cL
   enzyme: methanol dehydrogenase (cytochrome c) (EC 1.1.2.7)
   note: natural substrates, protein
   ids: KEGG R09127; BRENDA BS449899
17. Protein N(pi)-phospho-L-histidine + D-Glucose <=> Protein histidine + alpha-D-Glucose 6-phosphate
   enzyme: protein-Npi-phosphohistidine-D-glucose phosphotransferase (EC 2.7.1.199) [Escherichia coli K-12 ptsG; Bacillus subtilis subsp. subtilis str. 168 ptsG]
   note: natural substrates
   ids: KEGG R02738; SABIO-RK 12
18. Protein N(pi)-phospho-L-histidine + Salicin <=> Protein histidine + Salicin 6-phosphate
   enzyme:  (EC 2.7.1)
   note: natural substrates
   ids: KEGG R04394
19. Protein N(pi)-phospho-L-histidine + Arbutin <=> Protein histidine + Arbutin 6-phosphate
   enzyme:  (EC 2.7.1)
   note: natural substrates
   ids: KEGG R05132
20. 2-(alpha-Hydroxyethyl)thiamine diphosphate + Enzyme N6-(lipoyl)lysine <=> [Dihydrolipoyllysine-residue acetyltransferase] S-acetyldihydrolipoyllysine + Thiamin diphosphate
   enzyme: pyruvate dehydrogenase (acetyl-transferring) (EC 1.2.4.1) [Homo sapiens PDHA2, PDHA1, PDHB; Mus musculus Pdha2, Pdha1, Pdhb; Saccharomyces cerevisiae S288C PDA1, PDB1; Escherichia coli K-12 aceE; Arabidopsis thaliana E1 ALPHA, IAR4, PDH-E1 ALPHA, PDH2, PDH-E1 BETA, E1-BETA-2; Bacillus subtilis subsp. subtilis str. 168 pdhA, pdhB]
   note: 2-oxoglutarate dehydrogenase complex: pyruvate dehydrogenase (see R01699)   second step of two-step reaction (R01699 or R00014+R03270)   following after R00014; natural substrates, multi-step reaction, protein
   ids: KEGG R03270
21. alpha-D-glucose 6-phosphate = beta-D-glucose 6-phosphate
   enzyme: glucose-6-phosphate 1-epimerase (EC 5.1.3.15) [Saccharomyces cerevisiae S288C YMR099C; Escherichia coli K-12 yeaD]; Aldose 1-epimerase (EC 5.1.3.3) [Homo sapiens GALM; Mus musculus Galm; Saccharomyces cerevisiae S288C GAL10; Escherichia coli K-12 galM; Bacillus subtilis subsp. subtilis str. 168 galM]; glucose-6-phosphate isomerase (EC 5.3.1.9) [Homo sapiens GPI; Mus musculus Gpi; Saccharomyces cerevisiae S288C PGI1; Escherichia coli K-12 pgi; Arabidopsis thaliana PGI1, PGIC; Bacillus subtilis subsp. subtilis str. 168 pgi]
   note: natural substrates
   ids: KEGG R02739; MetaCyc GLUCOSE-6-PHOSPHATE-1-EPIMERASE-RXN; SABIO-RK 13; BRENDA BR190
22. alpha-D-glucose 6-phosphate = beta-D-fructofuranose 6-phosphate
   enzyme: glucose-6-phosphate isomerase (EC 5.3.1.9) [Homo sapiens GPI; Mus musculus Gpi; Saccharomyces cerevisiae S288C PGI1; Escherichia coli K-12 pgi; Arabidopsis thaliana PGI1, PGIC; Bacillus subtilis subsp. subtilis str. 168 pgi]
   note: reversible; natural substrates
   ids: KEGG R02740; MetaCyc PGLUCISOM-RXN; BRENDA BR240
23. alpha-D-glucose 6-phosphate + H2O = alpha-D-glucose + phosphate
   enzyme: glucose-1-phosphatase (EC 3.1.3.10) [Escherichia coli K-12 agp, yihX]; FMN hydrolase (EC 3.1.3.102) [Arabidopsis thaliana FHY1, FHY]; acid phosphatase (EC 3.1.3.2) [Homo sapiens ACP7, ACP5, ACP1, ACP2, ACP3; Mus musculus Acp7, Acp5, Acp1, Acp2, Acp3; Saccharomyces cerevisiae S288C PHO3, PHO5, PHO11, PHO12, DIA3, LTP1; Escherichia coli K-12 aphA; Arabidopsis thaliana PAP10, PAP11, PAP12, PAP13, PAP15, PAP17, PAP18, PAP19, PAP20, PAP21, PAP22, PAP23]; sugar-terminal-phosphatase (EC 3.1.3.58); glucose-6-phosphatase (EC 3.1.3.9) [Homo sapiens G6PC1, G6PC2, G6PC3; Mus musculus G6pc1, G6pc2, G6pc3]
   note: natural substrates
   ids: KEGG R01788; MetaCyc RXN-15312; BRENDA BS364512,BS415590
24. ATP + 3-phospho-D-glycerate = ADP + 3-phospho-D-glyceroyl phosphate
   enzyme: phosphoglycerate kinase (GTP) (EC 2.7.2.10); phosphoglycerate kinase (EC 2.7.2.3) [Homo sapiens PGK1, PGK2; Mus musculus Pgk1, Pgk2; Saccharomyces cerevisiae S288C PGK1; Escherichia coli K-12 pgk; Arabidopsis thaliana PGK1, At1g56190, PGK3; Bacillus subtilis subsp. subtilis str. 168 pgk]
   note: natural substrates
   ids: KEGG R01512; MetaCyc PHOSGLYPHOS-RXN; SABIO-RK 6,7644; BRENDA BR47826,BS422744
25. ATP + pyruvate = ADP + phosphoenolpyruvate
   enzyme: pyruvate kinase (EC 2.7.1.40) [Homo sapiens PKM, PKLR; Mus musculus Pkm, Pklr; Saccharomyces cerevisiae S288C CDC19, PYK2; Escherichia coli K-12 pykF, pykA; Arabidopsis thaliana At4g26390, PKP1, PKP2, PKP3, PKP4; Bacillus subtilis subsp. subtilis str. 168 pyk]
   note: natural substrates
   ids: KEGG R00200; MetaCyc PEPDEPHOS-RXN; SABIO-RK 9; BRENDA BR47778
26. ATP + pyruvate + phosphate = AMP + phosphoenolpyruvate + diphosphate
   enzyme: pyruvate, phosphate dikinase (EC 2.7.9.1) [Arabidopsis thaliana PPDK]
   note: multi-step reaction; natural substrates, multi-step reaction
   ids: KEGG R00206; MetaCyc PYRUVATEORTHOPHOSPHATE-DIKINASE-RXN; SABIO-RK 147; BRENDA BR48096
27. ATP + pyruvate + H2O = AMP + phosphoenolpyruvate + phosphate
   enzyme: pyruvate kinase (EC 2.7.1.40) [Homo sapiens PKM, PKLR; Mus musculus Pkm, Pklr; Saccharomyces cerevisiae S288C CDC19, PYK2; Escherichia coli K-12 pykF, pykA; Arabidopsis thaliana At4g26390, PKP1, PKP2, PKP3, PKP4; Bacillus subtilis subsp. subtilis str. 168 pyk]; pyruvate, water dikinase (EC 2.7.9.2) [Escherichia coli K-12 ppsA]
   note: multi-step reaction; natural substrates, multi-step reaction
   ids: KEGG R00199; MetaCyc PEPSYNTH-RXN; SABIO-RK 148; BRENDA BR48097